Regulated operon: cah
Organism: Bacillus subtilis 168
Source: DBTBS 4.1

Genes
Genes Synonyms Direction Genome position Function COG ID
cah
+ 342538..343494 COG3458Q

Operon evidence: Northern blotting (1.0 kb transcript)
Reference: Mitsushima K, et al. (1995), BSORF

Promoters

No Data

Terminator

Terminator sequence Absolute position Position from stop codon Free energy [kcal/mol] Downstream of
AAAAGCCGCCGCATATCATCAGGCGGTTTTTTTCTGCAAAC
     >>>>>           <<<<<
343508..343528
14..34
-9.9
cah
